Pathway figure: Metabolic pathway of mainly differential metabolites under effect of chronic unpredictable mild stress (CUMS) and Cuscutae Semen (CS)
Paper: Cuscutae Semen in depression-induced ovarian dysfunction: metabolomics with UPLC-QToF-MS in female mice. Ying Xie, et al. Front Mol Biosci. 2025;12(NA). PMC12074923, F6

Caption: Metabolic pathway of mainly differential metabolites under effect of chronic unpredictable mild stress (CUMS) and Cuscutae Semen (CS). “CON” and “CUMS+CS” represented control group and CS treatment group, respectively. The color bar from blue to red represented low to high intensity after logarithmic transformation with a base of 10. Each group contained six samples, maintaining consistency across all groups
